# C1a-C1b:*-O1a:C1c-C1c
KEGG reaction class RC01216 (atom-type changes at the reaction centre, the different atoms and the matched atoms)

Substrate-product pairs:
- Rifamycin W / 34a-Deoxy-rifamycin W
- 3alpha,7alpha,12alpha,26-Tetrahydroxy-5beta-cholestane / 3alpha,7alpha,12alpha-Trihydroxy-5beta-cholestane
- Cholest-4-en-3-one / (25S)-26-Hydroxycholest-4-en-3-one
- Cholesterol / Cholest-5-ene-3beta,26-diol
- Cholest-4-en-3-one / (25R)-26-Hydroxycholest-4-en-3-one
- 22-Hydroxycholesterol / 22,26-Dihydroxycholesterol
- Castasterone / 26-Hydroxycastasterone
- Phylloquinone / omega-Hydroxyphylloquinone
- 3alpha,7alpha,26-Trihydroxy-5beta-cholestane / 3alpha,7alpha-Dihydroxy-5beta-cholestane
- Brassinolide / 26-Hydroxybrassinolide

Reactions:
- 34a-Deoxy-rifamycin W <=> Rifamycin W (R06991)
- 3alpha,7alpha,12alpha-Trihydroxy-5beta-cholestane + Oxygen + 2 H+ + 2 Reduced adrenal ferredoxin <=> 3alpha,7alpha,12alpha,26-Tetrahydroxy-5beta-cholestane + H2O + 2 Oxidized adrenal ferredoxin (R04807)
- Cholest-4-en-3-one + 2 Reduced ferredoxin + 2 H+ + Oxygen <=> (25S)-26-Hydroxycholest-4-en-3-one + 2 Oxidized ferredoxin + H2O (R09859)
- Cholesterol + Oxygen + 2 H+ + 2 Reduced adrenal ferredoxin <=> Cholest-5-ene-3beta,26-diol + H2O + 2 Oxidized adrenal ferredoxin (R08505)
- Cholest-4-en-3-one + 2 Reduced [2Fe-2S] ferredoxin + Oxygen <=> (25R)-26-Hydroxycholest-4-en-3-one + 2 Oxidized [2Fe-2S] ferredoxin + H2O (R11358)
- 22-Hydroxycholesterol + [Reduced NADPH---hemoprotein reductase] + Oxygen <=> 22,26-Dihydroxycholesterol + [Oxidized NADPH---hemoprotein reductase] + H2O (R12847)
- Castasterone <=> 26-Hydroxycastasterone (R09761)
- Phylloquinone + [Reduced NADPH---hemoprotein reductase] + Oxygen <=> omega-Hydroxyphylloquinone + [Oxidized NADPH---hemoprotein reductase] + H2O (R10728)
- 3alpha,7alpha-Dihydroxy-5beta-cholestane + Oxygen + 2 H+ + 2 Reduced adrenal ferredoxin <=> 3alpha,7alpha,26-Trihydroxy-5beta-cholestane + H2O + 2 Oxidized adrenal ferredoxin (R04806)
- Brassinolide <=> 26-Hydroxybrassinolide (R09762)

Pathways:
- Primary bile acid biosynthesis (rn00120)
- Brassinosteroid biosynthesis (rn00905)
- Biosynthesis of various alkaloids (rn00996)
- Biosynthesis of ansamycins (rn01051)
- Metabolic pathways (rn01100)
- Biosynthesis of secondary metabolites (rn01110)

Orthologs:
- cholestanetriol 26-monooxygenase [EC:1.14.15.15] (K00488)
- PHYB activation tagged suppressor 1 [EC:1.14.-.-] (K15639)
- cholest-4-en-3-one 26-monooxygenase [EC:1.14.15.28] (K16046)
- 22-hydroxycholesterol 26-hydroxylase [EC:1.14.14.-] (K25490)
